Left side:
- octadecanoate: CHEBI:25629; formula C18H35O2, charge -1; SMILES CCCCCCCCCCCCCCCCCC(=O)[O-]
- ATP [ATP(4−)]: CHEBI:30616; formula C10H12N5O13P3, charge -4; SMILES Nc1ncnc2c1ncn2[C@@H]1O[C@H](COP(=O)([O-])OP(=O)([O-])OP(=O)([O-])[O-])[C@@H](O)[C@H]1O
- CoA [coenzyme A(4−)]: CHEBI:57287; formula C21H32N7O16P3S, charge -4; SMILES CC(C)(COP(=O)([O-])OP(=O)([O-])OC[C@H]1O[C@@H](n2cnc3c(N)ncnc32)[C@H](O)[C@@H]1OP(=O)([O-])[O-])[C@@H](O)C(=O)NCCC(=O)NCCS
Right side:
- octadecanoyl-CoA [stearoyl-CoA(4−)]: CHEBI:57394; formula C39H66N7O17P3S, charge -4; SMILES CCCCCCCCCCCCCCCCCC(=O)SCCNC(=O)CCNC(=O)[C@H](O)C(C)(C)COP(=O)([O-])OP(=O)([O-])OC[C@H]1O[C@@H](n2cnc3c(N)ncnc32)[C@H](O)[C@@H]1OP(=O)([O-])[O-]
- AMP [adenosine 5'-monophosphate(2−)]: CHEBI:456215; formula C10H12N5O7P, charge -2; SMILES Nc1ncnc2c1ncn2[C@@H]1O[C@H](COP(=O)([O-])[O-])[C@@H](O)[C@H]1O
- diphosphate [diphosphate(3−)]: CHEBI:33019; formula HO7P2, charge -3; SMILES O=P([O-])([O-])OP(=O)([O-])O
Reaction SMILES (left to right): CCCCCCCCCCCCCCCCCC(=O)[O-].NC1=NC=NC2=C1N=CN2[C@@H]1O[C@H](COP(=O)([O-])OP(=O)([O-])OP(=O)([O-])[O-])[C@@H](O)[C@H]1O.CC(C)(COP(=O)([O-])OP(=O)([O-])OC[C@H]1O[C@@H](N2C=NC3=C2N=CN=C3N)[C@H](O)[C@@H]1OP(=O)([O-])[O-])[C@@H](O)C(=O)NCCC(=O)NCCS>>CCCCCCCCCCCCCCCCCC(=O)SCCNC(=O)CCNC(=O)[C@H](O)C(C)(C)COP(=O)([O-])OP(=O)([O-])OC[C@H]1O[C@@H](N2C=NC3=C2N=CN=C3N)[C@H](O)[C@@H]1OP(=O)([O-])[O-].NC1=NC=NC2=C1N=CN2[C@@H]1O[C@H](COP(=O)([O-])[O-])[C@@H](O)[C@H]1O.O=P([O-])([O-])OP(=O)([O-])O
Status: approved, chemically balanced.

Enzymes curated in Swiss-Prot (31 proteins, 10 organisms):
- Arabidopsis thaliana (Mouse-ear cress): 4CLL5, Peroxisomal OPC-8:0-CoA ligase 1 (Q84P21; physiological direction left-to-right; experimental; PMID:18267944); 4CLL9, 4-coumarate--CoA ligase-like 9 (Q84P23; physiological direction left-to-right; experimental; PMID:18267944); 4CLL7, 4-coumarate--CoA ligase-like 7 (Q9M0X9; physiological direction left-to-right; experimental; PMID:18267944)
- Homo sapiens (Human): ACSL4, Long-chain-fatty-acid--CoA ligase 4 (O60488; physiological direction left-to-right; by similarity); ACSL3, Fatty acid CoA ligase Acsl3 (O95573; physiological direction left-to-right; by similarity); ACSL1, Long-chain-fatty-acid--CoA ligase 1 (P33121; physiological direction left-to-right; curator inference; PMID:21242590, PMID:24269233); ACSBG1, Long-chain-fatty-acid--CoA ligase ACSBG1 (Q96GR2; physiological direction left-to-right; experimental; PMID:12975357); ACSL6, Long-chain-fatty-acid--CoA ligase 6 (Q9UKU0; physiological direction left-to-right; by similarity); ACSL5, Long-chain-fatty-acid--CoA ligase 5 (Q9ULC5; physiological direction left-to-right; by similarity); SLC27A5, Long-chain fatty acid transport protein 5 (Q9Y2P5; physiological direction left-to-right; experimental; PMID:10479480)
- Mycobacterium tuberculosis (strain ATCC 25618 / H37Rv): fadD6, Medium/long-chain-fatty-acid--CoA ligase FadD6 (O05307; physiological direction left-to-right; experimental; PMID:15984864, PMID:25490545); fadD19, Medium/long-chain-fatty-acid--CoA/3-oxocholest-4-en-26-oate--CoA ligase (P9WQ51; physiological direction left-to-right; experimental; PMID:15984864)
- Rattus norvegicus (Rat): Acsl4, Long-chain-fatty-acid--CoA ligase 4 (O35547; physiological direction left-to-right; experimental; PMID:28209804, PMID:9096315); Acsl5, Long-chain-fatty-acid--CoA ligase 5 (O88813; physiological direction left-to-right; experimental; PMID:9722683); Acsl1, Long-chain-fatty-acid--CoA ligase 1 (P18163; physiological direction left-to-right; by similarity); Acsl6, Long-chain-fatty-acid--CoA ligase 6 (P33124; physiological direction left-to-right; experimental; PMID:8973631); Acsl3, Fatty acid CoA ligase Acsl3 (Q63151; physiological direction left-to-right; experimental; PMID:8663269); Acsbg1, Long-chain-fatty-acid--CoA ligase ACSBG1 (Q924N5; physiological direction left-to-right; by similarity); Slc27a5, Long-chain fatty acid transport protein 5 (Q9ES38; physiological direction left-to-right; by similarity)
- Saccharomyces cerevisiae (strain ATCC 204508 / S288c) (Baker's yeast): FAA1, Long-chain-fatty-acid--CoA ligase 1 (P30624; physiological direction left-to-right; experimental; PMID:8206942)
- Bos taurus (Bovine): ACSBG1, Long-chain-fatty-acid--CoA ligase ACSBG1 (Q2KHW5; physiological direction left-to-right; by similarity)
- Cavia porcellus (Guinea pig): ACSL1, Long-chain-fatty-acid--CoA ligase 1 (Q9JID6; physiological direction left-to-right; by similarity)
- Macaca fascicularis (Crab-eating macaque) (Cynomolgus monkey): ACSBG1, Long-chain-fatty-acid--CoA ligase ACSBG1 (Q4R4P9; physiological direction left-to-right; by similarity)
- Mus musculus (Mouse): Acsl1, Long-chain-fatty-acid--CoA ligase 1 (P41216; physiological direction left-to-right; curator inference; PMID:21245374); Slc27a5, Long-chain fatty acid transport protein 5 (Q4LDG0; physiological direction left-to-right; by similarity); Acsl5, Long-chain-fatty-acid--CoA ligase 5 (Q8JZR0; physiological direction left-to-right; by similarity); Acsl6, Long-chain-fatty-acid--CoA ligase 6 (Q91WC3; physiological direction left-to-right; by similarity); Acsbg1, Long-chain-fatty-acid--CoA ligase ACSBG1 (Q99PU5; physiological direction left-to-right; by similarity); Acsl3, Fatty acid CoA ligase Acsl3 (Q9CZW4; physiological direction left-to-right; by similarity); Acsl4, Long-chain-fatty-acid--CoA ligase 4 (Q9QUJ7; physiological direction left-to-right; by similarity)
- Pongo abelii (Sumatran orangutan) (Pongo pygmaeus abelii): ACSL3, Fatty acid CoA ligase Acsl3 (Q5R668; physiological direction left-to-right; by similarity)

Literature: PMID:25490545, PMID:18267944, PMID:9722683, PMID:10479480, PMID:8206942

These participants make up RHEA:33615: octadecanoate + ATP + CoA = octadecanoyl-CoA + AMP + diphosphate
Gene Ontology function: GO:0004467 long-chain fatty acid-CoA ligase activity
Specific form of: a long-chain fatty acid + ATP + CoA = a long-chain fatty acyl-CoA + AMP + diphosphate (RHEA:15421)
